Equation: 5-hydroxypentanoate + acetyl-CoA = 5-hydroxy-pentanoyl-CoA + acetate
Participants:
- 5-hydroxypentanoate: CHEBI:16230; formula C5H9O3, charge -1; SMILES O=C([O-])CCCCO
- acetyl-CoA [acetyl-CoA(4−)]: CHEBI:57288; formula C23H34N7O17P3S, charge -4; SMILES CC(=O)SCCNC(=O)CCNC(=O)[C@H](O)C(C)(C)COP(=O)([O-])OP(=O)([O-])OC[C@H]1O[C@@H](n2cnc3c(N)ncnc32)[C@H](O)[C@@H]1OP(=O)([O-])[O-]
- 5-hydroxy-pentanoyl-CoA [5-hydroxypentanoyl-CoA(4−)]: CHEBI:57357; formula C26H40N7O18P3S, charge -4; SMILES CC(C)(COP(=O)([O-])OP(=O)([O-])OC[C@H]1O[C@@H](n2cnc3c(N)ncnc32)[C@H](O)[C@@H]1OP(=O)([O-])[O-])[C@@H](O)C(=O)NCCC(=O)NCCSC(=O)CCCCO
- acetate: CHEBI:30089; formula C2H3O2, charge -1; SMILES CC(=O)[O-]
Reaction SMILES (left to right): O=C([O-])CCCCO.CC(=O)SCCNC(=O)CCNC(=O)[C@H](O)C(C)(C)COP(=O)([O-])OP(=O)([O-])OC[C@H]1O[C@@H](N2C=NC3=C2N=CN=C3N)[C@H](O)[C@@H]1OP(=O)([O-])[O-]>>CC(C)(COP(=O)([O-])OP(=O)([O-])OC[C@H]1O[C@@H](N2C=NC3=C2N=CN=C3N)[C@H](O)[C@@H]1OP(=O)([O-])[O-])[C@@H](O)C(=O)NCCC(=O)NCCSC(=O)CCCCO.CC(=O)[O-]
Status: approved, chemically balanced.

Literature: PMID:2085413

Enzyme classification: EC 2.8.3.14, 5-hydroxypentanoate CoA-transferase
Gene Ontology function: GO:0047591 5-hydroxypentanoate CoA-transferase activity
Cross-references: MetaCyc 5-HYDROXYPENTANOATE-COA-TRANSFERASE-RXN; KEGG R04057
Rhea entry RHEA:23496.
